A KEGG ortholog group

[Functional classification]
  KEGG Orthology (KO) > Not Included in Pathway or Brite > Unclassified: genetic information processing > Viral proteins

This ortholog is Alphaflexiviridae RNA-directed RNA polymerase.
KEGG ortholog K26615
Symbol: RdRp
